ammonium transport

Organisms with evidence: Arabidopsis thaliana, Arabidopsis thaliana, Nicotiana, Oryza, Oryza sativa
Source: PlantCyc 17.0

Identifier: PWY-5986
Pathway class: Nitrogen Compound Metabolism; Transport
Expected taxonomic range: cellular organisms
References: PMID 17026539, 1261225, 14701935

Summary:
Ammonium transport is necessary to transport ammonium from the soil into the root plasma. They play a role in making available ammonium for several metabolic processes, like the conversion of glycine to serine in the photorespiratory nitrogen cycle, deamination of pheylalanine, and degradation of amino acids. The protonated form of ammonium is the one that is available from the soil. It is common in the cytosol, mitochondria, vacoules and in the phloem and xylem of plants. Physiological studies have shown that there are two types of ammonium transporters, HAT and LAT i.e high and low affinity transporters in plants [PMID 1261225]. The expression of these transporters in shoots and roots indicate that they could be involved in intracellular transport within the plant in addition to transporting ammonium from the soil across the root plasma membrane [PMID 14701935]. These are transmembrane proteins belonging to ammonium transporter/methylamine permease/rhesus (AMT/MEP/Rh) protein family, present in all organisms [PMID 17026539].

Reactions in order:
1. ammonium [out] => ammonium [in] (RXN-9615)
   enzyme: ammonium transporter [Oryza sativa], encoded by AMT2.1, AMT2.2; evidence: PMID 12610225. Note: A cDNA clone was isolated from Oryza sativa leaf blades. The cDNA was expressed by complementation in an ammonium-uptake-defective yeast mutant. This showed that the gene encodes a functional ammonium transporter. This is constitutively expressed in both roots and shoots of the Oryza sativa plants, irrespective of the supply of inorganic nitrogen supply.
   enzyme: ammonium transporter [Arabidopsis thaliana], encoded by AMT1.1 (AT4G13510); evidence: PMID 17026539. Note: A root expressed gene encodes a ammonium transporter in Arabidopsis thaliana. T-DNA insertion lacking this gene showed a loss of high-affinity ammonium influx by approximately 30%. Along with AMT1.1, AMT1.3 is upregulated under nitrogen deficient conditions. They exert an additive contribution to the overall ammonium uptake capacity in Arabidopsis thaliana under ammonium deficient conditions.
   enzyme: ammonium transporter [Arabidopsis thaliana], encoded by AMT1.3; evidence: PMID 17026539. Note: A root expressed AMT gene encodes a functional ammonium transporter with a possible role in the primary uptake of ammonium. Under nitrogen deficient conditions, T DNA insertion lines with loss of AMT1.1, showed a 30% decrease in high-affinity influx of ammonium.

Genes (3): AMT2, AMT1.1, AMT1
